MNXR191099: Formate-tetrahydrofolate ligase

Reaction: (6R)-10-formyltetrahydrofolate + ADP + phosphate = (6S)-5,6,7,8-tetrahydrofolate + formate + ATP
Mass and charge balanced.
Compounds:
- (6R)-10-formyltetrahydrofolate (MNXM1102376; chebi:195366), C20H21N7O7, charge -2, SMILES NC1=NC2=C(N[C@@H](CN(C=O)C3=CC=C(C(=O)N[C@@H](CCC(=O)[O-])C(=O)[O-])C=C3)CN2)C(=O)N1
- ADP (MNXM40333; chebi:456216), C10H12N5O10P2, charge -3, SMILES NC1=NC=NC2=C1N=CN2[C@@H]1O[C@H](COP(=O)([O-])OP(=O)([O-])[O-])[C@@H](O)[C@H]1O
- phosphate (MNXM9; chebi:43474), HO4P, charge -2, SMILES [H]OP(=O)([O-])[O-]
- (6S)-5,6,7,8-tetrahydrofolate (MNXM1103936; chebi:57453), C19H21N7O6, charge -2, SMILES NC1=NC2=C(N[C@@H](CNC3=CC=C(C(=O)N[C@@H](CCC(=O)[O-])C(=O)[O-])C=C3)CN2)C(=O)N1
- formate (MNXM39; chebi:15740), CHO2, charge -1, SMILES [H]C(=O)[O-]
- ATP (MNXM3; chebi:30616), C10H12N5O13P3, charge -4, SMILES NC1=NC=NC2=C1N=CN2[C@@H]1O[C@H](COP(=O)([O-])OP(=O)([O-])OP(=O)([O-])[O-])[C@@H](O)[C@H]1O
EC numbers: 6.3.4.3 (formate--tetrahydrofolate ligase)

The same reaction in each source database:
- BiGG FTHFLi (Formate-tetrahydrofolate ligase): 10-Formyltetrahydrofolate + ADP C10H12N5O10P2 + Phosphate = ATP C10H12N5O13P3 + Formate + 5,6,7,8-Tetrahydrofolate
- BiGG FTHFLmi (Formate tetrahydrofolate ligase mitochondrial irreversible): 10-Formyltetrahydrofolate + ADP C10H12N5O10P2 + Phosphate = ATP C10H12N5O13P3 + Formate + 5,6,7,8-Tetrahydrofolate
- KEGG R00943 (formate:tetrahydrofolate ligase (ADP-forming)): Tetrahydrofolate + Formate + ATP <=> ADP + Orthophosphate + 10-Formyltetrahydrofolate
- Rhea 20221: (6S)-5,6,7,8-tetrahydrofolate + formate + ATP = (6R)-10-formyltetrahydrofolate + ADP + phosphate
- SABIO-RK 51: ATP + Formate + 5,6,7,8-Tetrahydrofolate = ADP + Phosphate + 10-Formyltetrahydrofolate
- ModelSEED rxn00690 (Formate:tetrahydrofolate ligase (ADP-forming); 10-formyltetrahydrofolate synthetase; Formate--tetrahydrofolate ligase; Formyltetrahydrofolate synthetase; R00943; formate-tetrahydrofolate ligase; formate-tetrahydrofolateligase; formate:tetrahydrofolate ligase (ADP-forming); formyltetrahydrofolate synthetase; tetrahydrofolate formylase; tetrahydrofolic formylase): ATP + Formate + Tetrahydrofolate = ADP + Phosphate + 10-Formyltetrahydrofolate
- ModelSEED rxn30159 (Formyltetrahydrofolate synthetase; 10-formyltetrahydrofolate synthetase; Formate--tetrahydrofolate ligase; Formate:tetrahydrofolate ligase (ADP-forming); MIS1_2; formate-tetrahydrofolate ligase; formate-tetrahydrofolateligase; formate:tetrahydrofolate ligase (ADP-forming); formyltetrahydrofolate synthetase; tetrahydrofolate formylase; tetrahydrofolic formylase): ATP + Formate + Tetrahydrofolate = ADP + Phosphate + 10-Formyltetrahydrofolate
- ModelSEED rxn31923 (Formate--tetrahydrofolate ligase; 10-formyltetrahydrofolate synthetase; Formate:tetrahydrofolate ligase (ADP-forming); Formyltetrahydrofolate synthetase; formate-tetrahydrofolate ligase; formate-tetrahydrofolateligase; formate:tetrahydrofolate ligase (ADP-forming); formyltetrahydrofolate synthetase; rxn297_p; tetrahydrofolate formylase; tetrahydrofolic formylase): ATP + Formate + Tetrahydrofolate = ADP + Phosphate + 10-Formyltetrahydrofolate
- VMH FTHFL: ATP + Formate + 5,6,7,8-Tetrahydrofolate => 10-Formyltetrahydrofolate + ADP + hydrogenphosphate
- VMH FTHFLm: ATP + Formate + 5,6,7,8-Tetrahydrofolate => 10-Formyltetrahydrofolate + ADP + hydrogenphosphate
